2'-fluoro-6,7-methylenedioxy-2-phenyl-4-quinolone
Homo sapiens, Comparative Toxicogenomics Database, MeSH C525063

2'-fluoro-6,7-methylenedioxy-2-phenyl-4-quinolone results in decreased phosphorylation of protein:
- AKT1, EIF4EBP1, IGF1R, MAPK1, MAPK3, MTOR, RPS6KB1 (PMID 25643584)

2'-fluoro-6,7-methylenedioxy-2-phenyl-4-quinolone results in increased expression of protein:
- ACTB, BUB1B, CCNB1, SIRT2, VIM (PMID 29679549)

2'-fluoro-6,7-methylenedioxy-2-phenyl-4-quinolone results in decreased expression of protein:
- CCND1 (PMID 25643584)
- SIRT1 (PMID 29679549)

Interactions in context:
- 2'-fluoro-6,7-methylenedioxy-2-phenyl-4-quinolone inhibits the reaction [IGF1 protein results in increased phosphorylation of AKT1 protein] (PMID 25643584)
- 2'-fluoro-6,7-methylenedioxy-2-phenyl-4-quinolone inhibits the reaction [IGF1 protein results in increased phosphorylation of IGF1R protein] (PMID 25643584)
- 2'-fluoro-6,7-methylenedioxy-2-phenyl-4-quinolone inhibits the reaction [IGF1 protein results in increased phosphorylation of MAPK1 protein] (PMID 25643584)
- 2'-fluoro-6,7-methylenedioxy-2-phenyl-4-quinolone inhibits the reaction [IGF1 protein results in increased phosphorylation of MAPK3 protein] (PMID 25643584)
- IGF1R protein modified form results in increased susceptibility to 2'-fluoro-6,7-methylenedioxy-2-phenyl-4-quinolone (PMID 25643584)

Effects on cell and tissue processes:
- 2'-fluoro-6,7-methylenedioxy-2-phenyl-4-quinolone results in decreased alpha-tubulin acetylation, in MCF-7 Cells (PMID 29679549)
- NAD promotes the reaction [2'-fluoro-6,7-methylenedioxy-2-phenyl-4-quinolone results in decreased alpha-tubulin acetylation], in MCF-7 Cells (PMID 29679549)
- 2'-fluoro-6,7-methylenedioxy-2-phenyl-4-quinolone analog results in decreased cell growth, in MCF-7 Cells (PMID 29679549)
- 2'-fluoro-6,7-methylenedioxy-2-phenyl-4-quinolone results in decreased cell growth, in Breast, Cell Line, Tumor (PMID 29679549)
- 2'-fluoro-6,7-methylenedioxy-2-phenyl-4-quinolone results in decreased cell growth, in MCF-7 Cells (PMID 29679549)
- 2'-fluoro-6,7-methylenedioxy-2-phenyl-4-quinolone analog results in decreased cell population proliferation, in Brain, Neuroglia, Cell Line, Tumor (PMID 25643584)
- 2'-fluoro-6,7-methylenedioxy-2-phenyl-4-quinolone results in decreased cell population proliferation, in Brain, Neuroglia, Cell Line, Tumor (PMID 25643584)
- 2'-fluoro-6,7-methylenedioxy-2-phenyl-4-quinolone results in decreased cell population proliferation, in MCF-7 Cells (PMID 29679549)
- 2'-fluoro-6,7-methylenedioxy-2-phenyl-4-quinolone results in decreased cell population proliferation, in Breast, Cell Line, Tumor (PMID 29679549)
- 2'-fluoro-6,7-methylenedioxy-2-phenyl-4-quinolone results in increased microtubule depolymerization, in MCF-7 Cells (PMID 29679549)
- 2'-fluoro-6,7-methylenedioxy-2-phenyl-4-quinolone results in increased negative regulation of mitotic cell cycle, in Breast, Cell Line, Tumor (PMID 29679549)
